A KEGG ortholog group

Pathways:
  Lipopolysaccharide biosynthesis (map00540)
  Metabolic pathways (map01100)

Functional classification:
  KEGG Orthology (KO) > Brite Hierarchies > Protein families: metabolism > Lipopolysaccharide biosynthesis proteins
  Enzymes > 2. Transferases > 2.4  Glycosyltransferases > 2.4.99  Transferring other glycosyl groups > 2.4.99.24  this ortholog
  Lipopolysaccharide biosynthesis proteins > Core region

The ortholog described above: lipopolysaccharide heptosyltransferase II
KEGG ortholog K02843
Symbol: waaF, rfaF
EC: 2.4.99.24

Genes in model organisms:
  Escherichia coli K-12 MG1655: waaF
  Pseudomonas aeruginosa PAO1: waaF

Cross-references:
  COG: COG0859
  GO: 0008920
  CAZy: GT9

References:
  Gronow S et al. Comparative functional characterization in vitro of heptosyltransferase I (WaaC) and II (WaaF) from Escherichia coli. Eur J Biochem 267:6602-11 (2000) doi:10.1046/j.1432-1327.2000.01754.x
